Pathway: spermidine biosynthesis
Organism: Prochlorococcus marinus (strain NATL2A)

Class: Amine and polyamine biosynthesis

Sub-pathway: spermidine from putrescine
Step 1 of 1: Polyamine aminopropyltransferase, gene speE (PMN2A_1286), UniProt Q46IA2, EC 2.5.1.16
  S-adenosyl 3-(methylsulfanyl)propylamine + putrescine = S-methyl-5'-thioadenosine + spermidine + H(+) [RHEA:12721]
  Location: Cytoplasm
  Evidence for the pathway: by sequence model
